testosterone + reduced [NADPH--hemoprotein reductase] + O2 = 11beta,17beta-dihydroxyandrost-4-ene-3-one + oxidized [NADPH--hemoprotein reductase] + H2O + H(+)
Rhea reaction RHEA:53444

Participants:
- testosterone: CHEBI:17347; formula C19H28O2, charge 0; SMILES C[C@]12CC[C@H]3[C@@H](CCC4=CC(=O)CC[C@@]43C)[C@@H]1CC[C@@H]2O
- reduced [NADPH--hemoprotein reductase]: GENERIC:11964; reactive part FMNH2 (CHEBI:57618)
- O2 [dioxygen]: CHEBI:15379; formula O2, charge 0; SMILES O=O
- 11beta,17beta-dihydroxyandrost-4-ene-3-one [11β-hydroxytestosterone]: CHEBI:81481; formula C19H28O3, charge 0; SMILES C[C@]12C[C@H](O)[C@H]3[C@@H](CCC4=CC(=O)CC[C@@]43C)[C@@H]1CC[C@@H]2O
- oxidized [NADPH--hemoprotein reductase]: GENERIC:11965; reactive part FMN (CHEBI:58210)
- H2O [water]: CHEBI:15377; formula H2O, charge 0; SMILES O
- H(+) [hydron]: CHEBI:15378; formula H, charge 1; SMILES [H+]
Reaction SMILES (left to right): [H][C@@]12CCC3=CC(=O)CC[C@]3(C)[C@@]1([H])CC[C@]1(C)[C@@H](O)CC[C@@]21[H].CC1=C(C)C=C2C(=C1)NC1=C(NC(=O)NC1=O)N2C[C@H](O)[C@H](O)[C@H](O)COP(=O)([O-])[O-].O=O>>[H][C@@]12CCC3=CC(=O)CC[C@]3(C)[C@@]1([H])[C@@H](O)C[C@]1(C)[C@@H](O)CC[C@@]21[H].CC1=C(C)C=C2C(=C1)/N=C1/C(=O)[N-]C(=O)N=C1N2C[C@H](O)[C@H](O)[C@H](O)COP(=O)([O-])[O-].[H]O[H].[H+]
Status: approved, chemically balanced.

Enzymes curated in Swiss-Prot (1 proteins, 1 organisms):
- Homo sapiens (Human): CYP3A4, Cytochrome P450 3A4 (P08684; physiological direction left-to-right; experimental; PMID:15764715)

Literature: PMID:15764715
